Reaction: beta-alanyl-L-lysine + H2O = L-lysine + beta-alanine
Mass and charge balanced.
Compounds:
- beta-alanyl-L-lysine (MNXM1103780; chebi:143161), C9H20N3O3, charge 1, SMILES [NH3+]CCCC[C@H](NC(=O)CC[NH3+])C(=O)[O-]
- H2O (WATER; mnx:WATER), H2O, charge 0, SMILES [H]O[H]
- L-lysine (MNXM1364268; chebi:32551), C6H15N2O2, charge 1, SMILES [NH3+]CCCC[C@H]([NH3+])C(=O)[O-]
- beta-alanine (MNXM144; chebi:57966), C3H7NO2, charge 0, SMILES [NH3+]CCC(=O)[O-]

The same reaction in each source database:
- KEGG: beta-Alanyl-L-lysine + H2O <=> beta-Alanine + L-Lysine
- Rhea: beta-alanyl-L-lysine + H2O = beta-alanine + L-lysine
- ModelSEED: H2O + beta-Alanyl-L-lysine = L-Lysine + beta-Alanine

Names: beta-alanyl-L-lysine hydrolase; beta-Alanyl-L-lysine hydrolase; R00911; Xaa-Arg dipeptidase
EC numbers: 3.4.13.4 (Xaa-Arg dipeptidase)
Source identifiers: KEGG R00911, Rhea 59608, ModelSEED rxn00660
MetaNetX MNXR106744
